fimE
Escherichia coli K-12 MG1655, RegulonDB 14.5

Location: 4542037-4542633, forward strand
Promoter sequences: the transcription start is the capital letter

Genes in order:
1. fimE (b4313): regulator for fimA

Transcription units:
- fimE, from promoter fimEp (sigma70), start -166 from fimE, sequence actggaagttaatccactgcaatctattgttatattgaatcaaatcaatgaaaatagatgTtgtcacatcagtgatatttt; activated by LrhA, Lrp; repressed by H-NS; ends at a mapped terminator. Strong evidence, PMID 1348054, 8121417.
